EC 1.14.13.18: 4-hydroxyphenylacetate 1-monooxygenase (BRENDA)
Synonyms: 4-HPA 1-hydroxylase, 4-hydroxyphenylacetate 1-hydroxylase, 4-hydroxyphenylacetic 1-hydroxylase, oxygenase, 4-hydroxyphenylacetate 1-mono-
KEGG pathways: Microbial metabolism in diverse environments; Tyrosine metabolism

Van den Tweel, W.J.J.; Smits, J.P.; de Bont, J.A.M. Catabolism of DL-alpha-phenylhydracrylic, phenylacetic and 3- and 4-hydroxyphenylacetic acid via homogentisic acid in a Flavobacterium sp. (1988), Arch. Microbiol., 149, 207-213.
Organisms: Flavobacterium sp.
Substrates and products: 4-hydroxyphenylacetate + NAD(P)H + O2 -> homogentisate + NAD(P)+ + H2O

Hareland, W.A.; Crawford, R.L.; Chapman, P.J.; Dagley, S. Metabolic function and properties of 4-hydroxyphenylacetic acid 1-hydroxylase from Pseudomonas acidovorans (1975), J. Bacteriol., 121, 272-285.
Organisms: Delftia acidovorans
Substrates and products: 4-hydroxy-2-methylphenylacetate + NAD(P)H + O2 -> ?; 4-hydroxyhydratropate + NAD(P)H + O2 -> 2-methylhomogentisate + NAD(P)+ + H2O; 4-hydroxyphenoxyacetate + ? -> hydroquinone + glycolate + ?; 4-hydroxyphenylacetate + NAD(P)H + O2 -> homogentisate + NAD(P)+ + H2O; 4-hydroxyphenylacetate + NADH + H+ + O2 <=> homogentisate + NAD+ + H2O; low activity with: 4-hydroxyphenylpropionate, 4-hydroxy-3-methylphenylacetate, 3,4-dihydroxyphenylacetate
Cofactors: FAD (FAD required); NADH (same maximal velocity with NADH and NADPH); NADPH (same maximal velocity with NADH and NADPH)
Metals and ions: Mg2+ (required)
Inhibitors (-): 3,4-dihydroxyphenylacetic acid; 4-Hydroxy-3-methylphenylacetic acid; 4-hydroxyphenylpropionic acid; DL-4-hydroxymandelic acid; KCl
KM: 0.031 mM for 4-hydroxyphenylacetate; 0.067 mM for O2; 0.095 mM for NADH; 0.25 mM for NADPH
Specific activity: 2.2 µmol/min/mg
pH optimum: 7.3
Temperature optimum: 25 °C (assay at)
Storage: 4°C, in the presence of dithioerythritol

Van den Tweel, W.J.J.; Janssens, R.J.J.; De Bont, J.A.M. Degradation of 4-hydroxyphenylacetate by Xanthobacter 124X (1986), Antonie van Leeuwenhoek, 52, 309-318.
Organisms: Xanthomonas sp., Xanthomonas sp. 124X
Protein: 124X [Xanthomonas sp., Xanthomonas sp. 124X]
Substrates and products: 4-hydroxyphenylacetate + NAD(P)H + O2 -> homogentisate + NAD(P)+ + H2O [Xanthomonas sp., Xanthomonas sp. 124X]
Cofactors: FAD (no effect) [Xanthomonas sp.]; NADH (no activity with NADH) [Xanthomonas sp.]; NADPH [Xanthomonas sp.]
Metals and ions: Mg2+ (no effect) [Xanthomonas sp.]

Klages, U.; Markus, A.; Lingens, F. Degradation of 4-chlorophenylacetic acid by a Pseudomonas species (1981), J. Bacteriol., 146, 64-68.
Organisms: Pseudomonas sp., Pseudomonas sp. CBS3
Protein: CBS3 [Pseudomonas sp., Pseudomonas sp. CBS3]
Substrates and products: 4-hydroxyphenylacetate + NAD(P)H + O2 -> homogentisate + NAD(P)+ + H2O [Pseudomonas sp., Pseudomonas sp. CBS3]

Crawford, R.L. Hydroxylation of 4-hydroxyphenoxyacetate by a Bacillus sp. (1978), FEMS Microbiol. Lett., 4, 233-234.
Organisms: Bacillus sp. (in: Bacteria), Bacillus sp. (in: Bacteria) PHPXAa-B
Protein: PHPXAa-B [Bacillus sp. (in: Bacteria), Bacillus sp. (in: Bacteria) PHPXAa-B]
Substrates and products: 4-hydroxyphenylacetate + NAD(P)H + O2 -> homogentisate + NAD(P)+ + H2O [Bacillus sp. (in: Bacteria), Bacillus sp. (in: Bacteria) PHPXAa-B]